# 5-N-Acetyl-7-N-(D-alanyl)-legionaminic acid
KEGG compound C22250
Also called: Leg5Ac7Ala

[Properties]
Formula: C14H25N3O8
Exact mass: 363.1642
Mol weight: 363.36

[Reactions]
5-N-Acetyl-7-N-(D-alanyl)-legionaminic acid + CTP <=> CMP-5-N-acetyl-7-N-(D-alanyl)-legionaminic acid + Diphosphate (R12562, EC 2.7.7.-)
2-Acetamido-4-(D-alanylamino)-2,4,6-trideoxy-D-mannopyranose + Phosphoenolpyruvate + H2O <=> 5-N-Acetyl-7-N-(D-alanyl)-legionaminic acid + Orthophosphate (R12567, EC 2.5.1.-)

[Pathways]
O-Antigen nucleotide sugar biosynthesis (map00541)
Metabolic pathways (map01100)
Biosynthesis of nucleotide sugars (map01250)

[Modules]
CMP-Leg5Ac7Ala biosynthesis, UDP-GlcNAc => CMP-Leg5Ac7Ala (M01012)
